C-C chemokine receptor type 1 (gene CCR1, UniProt P32246, HMDBP07574, locus 3p21); also called C-C CKR-1, CC-CKR-1, CCR-1, CCR1, CD191 antigen, HM145, LD78 receptor, MIP-1alpha-R, Macrophage inflammatory protein 1-alpha receptor, RANTES-R

Organism: Homo sapiens
Location: Cell membrane; Multi-pass membrane protein
General function: Involved in G-protein coupled receptor protein signaling pathway
Specific function: Receptor for a C-C type chemokine. Binds to MIP-1-alpha, MIP-1-delta, RANTES, and MCP-3 and, less efficiently, to MIP-1- beta or MCP-1 and subsequently transduces a signal by increasing the intracellular calcium ions level. Responsible for affecting stem cell proliferation
Domains: 7tm_1 (PF00001)

Associated metabolites:
Calcium

Gene Ontology:
Component: cell part; membrane part; intrinsic to membrane; integral to membrane
Function: c-c chemokine receptor activity; chemokine receptor activity; g-protein chemoattractant receptor activity; peptide receptor activity, g-protein coupled; peptide receptor activity; receptor activity; signal transducer activity; molecular transducer activity
Process: cell surface receptor linked signaling pathway; g-protein coupled receptor protein signaling pathway; signaling pathway; signaling

References:
PMID 15489334, PMID 7505609, PMID 7679328, PMID 7683036